# zeaxanthin,donor:oxygen oxidoreductase (adonixanthin-forming)
KEGG reaction R07571

Equation
Zeaxanthin + 2 Reduced acceptor + 2 Oxygen <=> Adonixanthin + 2 Acceptor + 3 H2O

Compounds
* H2O (C00001, H2O)
* Oxygen (C00007, O2)
* Acceptor (C00028)
* Reduced acceptor (C00030)
* Zeaxanthin (C06098, C40H56O2)
* Adonixanthin (C15968, C40H54O3)

Substrate-product pairs
* Zeaxanthin / Adonixanthin (RC01991)

Pathways
* Carotenoid biosynthesis (map00906)
* Metabolic pathways (map01100)
* Biosynthesis of secondary metabolites (map01110)

Enzymes
* zeaxanthin 4-ketolase (EC 1.14.99.64)

Orthologs
* beta-carotene/zeaxanthin 4-ketolase (crtW, BKT, K09836)

Comment
* beta-carotene ketolase(crtW)

Cross-references
* RHEA: 56771
